Candidate Homo sapiens genes, from OCR of the figure and alias matching: CTNNB1, GSK3B, SOX2, APC, NANOG, TCF3, ESRRB, CCND1

Caption: Main WNT/β-catenin pathway involved in cancer and stem cells. Wnt inhibits CTNNB1 phosphorylation by GSK3B, which leads to the transcription of pro-proliferation related genes via binding of CTNNB1 to TCF or LEF. P indicates phosphate. Red color shows molecules in pathways in cancer, whereas blue color shows molecules in signaling pathways regulating pluripotency of stem cells (KEGG). DVL: Dishevelled; TCF: T cell transcription factor; APC: Adenomatous polyposis coli.
Paper: Regulation of CTNNB1 signaling in gastric cancer and stem cells. Shihori Tanabe, et al. World J Gastrointest Oncol. 2016 Aug 15;8(8):592-598. PMC4980649, Figure 1
Pathway figure: Main WNT/Beta-catenin pathway involved in cancer and stem cells
